Pathway figure: DNA damage response pathways involved in the G2 exit program leading to senescence
Paper: Senescence from G2 arrest, revisited. Véronique Gire, et al. Cell Cycle. 2015;14(3):297-304. PMC4353294, F2
Automatic matches of the figure's words to Homo sapiens gene names (unchecked): ATM, ATR

Caption: DNA damage response pathways involved in the G2 exit program leading to senescence. Pro-senescence stimuli activate the ATM/ATR DNA damage-signaling pathway, leading to stable G2 arrest that entails mitotic bypass (see also Fig. 3) and permanent cell cycle arrest in a tetraploid G1 phase. The early response involves Chk1/2-mediated inhibition of Cdc25 phosphatases, which promote mitosis by activating cyclin B1-Cdk1 complexes (cB1/K1). In p53-deficient cells, this pathway transiently blocks G2/M progression, but the p53/p21 pathway is required to stabilize G2 arrest. In addition to inhibiting cyclin B1-Cdk1 complexes, p21 mediates premature activation of APC/C-Cdh1, leading to degradation of cyclin B1 and other mitotic regulators. Like in G1 arrest, p21 also activates pRb by blocking Cdk-mediated pRb phosphorylation. Active pRb inhibits the expression of genes that control G2/M progression, leading to irreversible G2 arrest of the cell cycle. It is proposed that p53 might induce senescence independently of p21 through mechanisms that are not fully clear. Like in G1 arrest, p16 stabilizes senescence in G2 presumably by targeting pRb kinases. However, the pathways involved have not been elucidated.
